Organism: Homo sapiens

Receptors in cell-cell communication lists:
1. ITGB3 (Integrin beta-3): listed by CellTalkDB, LIANA consensus, LRdb, OmniPath ligrecextra; stimulation; PMID 32196115, 11412103, 11932255, 16546176, 12606711, 19118207, 17218263, 10497223, 19843520, 12535520, 20739287, 9065427, 18156175
2. ITGB5 (Integrin beta-5): listed by CellTalkDB, LIANA consensus, LRdb, OmniPath ligrecextra; stimulation; PMID 32196115, 22025551, 19118207, 12606711

Ligand: TLN1
Protein name: Talin-1